Organism: Mus musculus
Source: PhosphoSitePlus regulatory sites

Modified sites with a known effect (2):
- S10 phosphorylation: TKQTARKsTGGKAPR | domain Histone | function: activity, induced; molecular association, regulation | process: transcription, induced; transcription, altered; cell growth, altered | protein binding: HP1 alpha (induced) | PMID 12578986; 14625384; 15105826; 15994958
- S28 phosphorylation: ATKAARKsAPSTGGV | domain Histone | function: activity, induced | process: transcription, altered; cell growth, altered | PMID 15994958

Protein: H3f3b (H3.3 histone B)
Protein type: DNA-binding
UniProt: P84244
